SLC25A11 (solute carrier family 25 (mitochondrial carrier; oxoglutarate carrier), member 11)
Signalling relations curated in SPIKE. Organism: Homo sapiens.

Interacts with: COPA (IP) [PMID 16169070]; TNFRSF1B (Y2H) [PMID 14743216, 17145710]; CDKN1A (IP) [PMID 16169070]